(Gal)1 (GlcA)1 (GlcN)1 (Man)1 (Cer)1
KEGG glycan G07140

## Properties
* Mass: 661.6 (Cer)
* Composition: (Gal)1 (GlcA)1 (GlcN)1 (Man)1 (Cer)1

## Cross-references
* CCSD
* GlyTouCan: G98702HJ
* JCGGDB: JCGG-STR029831
